Comparison of metabolites identified by CE-TOF-MS
Evaluation of the effects of L-carnitine on medaka (Oryzias latipes) fatty liver. Koichi Fujisawa, et al. Sci Rep. 2017;7:2749. PMC5459862, F2

Comparison of metabolites identified by CE-TOF-MS. (a) The metabolites are superimposed on a metabolite pathway map involving the metabolism of L-carnitine and ketone bodies. (b) The metabolites are superimposed on a metabolite pathway map involving the metabolism of glycolysis, TCA cycle and energy carriers. Blue: HFD group. Red: HFD + L-carnitine group. The metabolites showing a significant difference between groups were indicated with *<0.05.
